Organism: Homo sapiens
Cofactors: Flavin Mononucleotide
EC: 1.3.5.2

Function:
Catalyzes the conversion of dihydroorotate to orotate with quinone as electron acceptor.

Reactions catalysed:
L-Dihydroorotic acid + Quinone => Orotic acid + quinol

Enzyme or complex: Dihydroorotate dehydrogenase (quinone), mitochondrial (DHODH, UniProt Q02127)